A KEGG ortholog group

Reactions catalysed
  2,22-Dideoxyecdysone + Oxygen + 2 Reduced adrenal ferredoxin + 2 H+ <=> 2-Deoxyecdysone + 2 Oxidized adrenal ferredoxin + H2O (R08134)
  2,22-Dideoxy-3-dehydroecdysone + Oxygen + 2 Reduced adrenal ferredoxin + 2 H+ <=> 3-Dehydro-2-deoxyecdysone + 2 Oxidized adrenal ferredoxin + H2O (R08138)

Pathways
  Insect hormone biosynthesis (map00981)
  Metabolic pathways (map01100)

Modules
  Molting hormone biosynthesis, insects, 2,22,25-trideoxyecdysone => ecdysone => 20-hydroxyecdysone (M01013)

Functional classification
  KEGG Orthology (KO) > Brite Hierarchies > Protein families: metabolism > Cytochrome P450
  Enzymes > 1. Oxidoreductases > 1.14  Acting on paired donors, with incorporation or reduction of molecular oxygen > 1.14.15  With reduced iron-sulfur protein as one donor, and incorporation of one atom of oxygen into the other donor > 1.14.15.44  this ortholog
  Cytochrome P450 > Cytochrome P450, animal type > CYP302 family

The ortholog described above: 3-dehydro-2,22-dideoxyecdysone 22-hydroxylase
KEGG ortholog K10721
Symbol: DIB, CYP302A1
EC: 1.14.15.44

Genes in model organisms
  Drosophila melanogaster (fruit fly): dib

Cross-references
  GO: 0042767

References
  Chavez VM et al. The Drosophila disembodied gene controls late embryonic morphogenesis and codes for a cytochrome P450 enzyme that regulates embryonic ecdysone levels. Development 127:4115-26 (2000) doi:10.1242/dev.127.19.4115
  Niwa R et al. The ecdysteroidogenic P450 Cyp302a1/disembodied from the silkworm, Bombyx mori, is transcriptionally regulated by prothoracicotropic hormone. Insect Mol Biol 14:563-71 (2005) doi:10.1111/j.1365-2583.2005.00587.x
  Rewitz KF et al. Identification, characterization and developmental expression of Halloween genes encoding P450 enzymes mediating ecdysone biosynthesis in the tobacco hornworm, Manduca sexta. Insect Biochem Mol Biol 36:188-99 (2006) doi:10.1016/j.ibmb.2005.12.002
